Protein glycosylation in Aspergillus clavatus (strain ATCC 1007 / CBS 513.65 / DSM 816 / NCTC 3887 / NRRL 1 / QM 1276 / 107)

Class: Protein modification

Member: Dol-P-Man:Man(5)GlcNAc(2)-PP-Dol alpha-1,3-mannosyltransferase, gene alg3, UniProt A1CBE6, EC 2.4.1.258
  an alpha-D-Man-(1->2)-alpha-D-Man-(1->2)-alpha-D-Man-(1->3)-[alpha-D-Man-(1->6)]-beta-D-Man-(1->4)-beta-D-GlcNAc-(1->4)-alpha-D-GlcNAc-diphospho-di-trans,poly-cis-dolichol + a di-trans,poly-cis-dolichyl beta-D-mannosyl phosphate => an alpha-D-Man-(1->2)-alpha-D-Man-(1->2)-alpha-D-Man-(1->3)-[alpha-D-Man-(1->3)-alpha-D-Man-(1->6)]-beta-D-Man-(1->4)-beta-D-GlcNAc-(1->4)-alpha-D-GlcNAc-diphospho-di-trans,poly-cis-dolichol + a di-trans,poly-cis-dolichyl phosphate + H(+) [RHEA:29527]
  Location: Endoplasmic reticulum membrane; Multi-pass membrane protein
  Evidence for the pathway: by similarity
Member: Probable mannosyl-oligosaccharide alpha-1,2-mannosidase 1B, gene mns1B, UniProt A1CP08, EC 3.2.1.113
  N(4)-(alpha-D-Man-(1->2)-alpha-D-Man-(1->2)-alpha-D-Man-(1->3)-[alpha-D-Man-(1->2)-alpha-D-Man-(1->3)-[alpha-D-Man-(1->2)-alpha-D-Man-(1->6)]-alpha-D-Man-(1->6)]-beta-D-Man-(1->4)-beta-D-GlcNAc-(1->4)-beta-D-GlcNAc)-L-asparaginyl-[protein] (N-glucan mannose isomer 9A1,2,3B1,2,3) + 4 H2O = N(4)-(alpha-D-Man-(1->3)-[alpha-D-Man-(1->3)-[alpha-D-Man-(1->6)]-alpha-D-Man-(1->6)]-beta-D-Man-(1->4)-beta-D-GlcNAc-(1->4)-beta-D-GlcNAc)-L-asparaginyl-[protein] (N-glucan mannose isomer 5A1,2) + 4 beta-D-mannose [RHEA:56008]
  N(4)-(alpha-D-Man-(1->2)-alpha-D-Man-(1->2)-alpha-D-Man-(1->3)-[alpha-D-Man-(1->3)-[alpha-D-Man-(1->2)-alpha-D-Man-(1->6)]-alpha-D-Man-(1->6)]-beta-D-Man-(1->4)-beta-D-GlcNAc-(1->4)-beta-D-GlcNAc)-L-asparaginyl-[protein] (N-glucan mannose isomer 8A1,2,3B1,3) + 3 H2O = N(4)-(alpha-D-Man-(1->3)-[alpha-D-Man-(1->3)-[alpha-D-Man-(1->6)]-alpha-D-Man-(1->6)]-beta-D-Man-(1->4)-beta-D-GlcNAc-(1->4)-beta-D-GlcNAc)-L-asparaginyl-[protein] (N-glucan mannose isomer 5A1,2) + 3 beta-D-mannose [RHEA:56028]
  Cofactors: Ca(2+), Mg(2+)
  Location: Cytoplasmic vesicle lumen
  Function: Involved in the maturation of Asn-linked oligosaccharides. Progressively trims alpha-1,2-linked mannose residues from Man(9)GlcNAc(2) to produce Man(5)GlcNAc(2) (By similarity).
  Evidence for the pathway: by similarity
